a 11-methyl-3-oxododecanoyl-[acp] (cpd48408) in ModelSEED biochemistry

formula C27H48N3O10PR2S, charge 0; SMILES *[NH2+][C@@H](COP(=O)([O-])OCC(C)(C)[C@@H](O)C(=O)NCCC(=O)NCCSC(=O)CC(=O)CCCCCCCC(C)C)C(*)=O

Synonyms: a 11-methyl-3-oxododecanoyl-[acyl-carrier-protein]

MetaCyc 11-Methyl-3-Oxododecanoyl-ACPs

Formed in:
- Malonyl-acyl-carrierprotein- + a 9-methyldecanoyl-[acyl-carrier protein] <=> CO2 + ACP + a 11-methyl-3-oxododecanoyl-[acp] (rxn57906)
- NADP + a (3R)-3-hydroxy-11-methyldodecanoyl-[acp] <=> NADPH + H+ + a 11-methyl-3-oxododecanoyl-[acp] (rxn58180)